Hyperactivation of ACE/Ang-II/AT1R axis leading to chronic kidney disease
Adverse outcome pathway 384, AOP-Wiki. Short name: ACE/Ang-II/AT1R axis, chronic kidney disease (CKD)

Events in order:
1. Molecular initiating event: Hyperactivation of ACE/Ang-II/AT1R axis [molecular level]
2. Key event: Increased Angiotensin II [cellular level]
3. Key event: Increased Ang II type 1 receptor (AT1R) [tissue level]
4. Key event: Increase, Reactive oxygen species [cellular level]
5. Key event: Increased Sodium-sensitive hypertension [tissue level]
6. Adverse outcome: Chronic kidney disease [organ level]

Causal links:
- Hyperactivation of ACE/Ang-II/AT1R axis -> Increased Angiotensin II (adjacent, evidence high, quantitative understanding high)
- Increased Angiotensin II -> Increased Ang II type 1 receptor (AT1R) (adjacent, evidence moderate, quantitative understanding moderate)
- Increased Ang II type 1 receptor (AT1R) -> Increase, Reactive oxygen species (adjacent, evidence moderate, quantitative understanding moderate)
- Increase, Reactive oxygen species -> Increased Sodium-sensitive hypertension (adjacent, evidence moderate)
- Increased Sodium-sensitive hypertension -> Chronic kidney disease (adjacent, evidence moderate)